Left side:
- (2R)-hydroxy-4-methylpentanoate [(R)-2-hydroxy-4-methylpentanoate]: CHEBI:55535; formula C6H11O3, charge -1; SMILES CC(C)C[C@@H](O)C(=O)[O-]
- FAD [FAD(3−)]: CHEBI:57692; formula C27H30N9O15P2, charge -3; SMILES Cc1cc2nc3c(=O)[n-]c(=O)nc-3n(C[C@H](O)[C@H](O)[C@H](O)COP(=O)([O-])OP(=O)([O-])OC[C@H]3O[C@@H](n4cnc5c(N)ncnc54)[C@H](O)[C@@H]3O)c2cc1C
- H(+) [hydron]: CHEBI:15378; formula H, charge 1; SMILES [H+]
Right side:
- 4-methyl-2-oxopentanoate: CHEBI:17865; formula C6H9O3, charge -1; SMILES CC(C)CC(=O)C(=O)[O-]
- FADH2 [FADH2(2−)]: CHEBI:58307; formula C27H33N9O15P2, charge -2; SMILES Cc1cc2c(cc1C)N(C[C@H](O)[C@H](O)[C@H](O)COP(=O)([O-])OP(=O)([O-])OC[C@H]1O[C@@H](n3cnc4c(N)ncnc43)[C@H](O)[C@@H]1O)c1[nH]c(=O)[nH]c(=O)c1N2
Reaction SMILES (left to right): CC(C)C[C@@H](O)C(=O)[O-].CC1=CC2=C(C=C1C)N(C[C@H](O)[C@H](O)[C@H](O)COP(=O)([O-])OP(=O)([O-])OC[C@H]1O[C@@H](N3C=NC4=C3N=CN=C4N)[C@H](O)[C@@H]1O)C1=NC(=O)[N-]C(=O)C1=N2.[H+]>>CC(C)CC(=O)C(=O)[O-].CC1=CC2=C(C=C1C)N(C[C@H](O)[C@H](O)[C@H](O)COP(=O)([O-])OP(=O)([O-])OC[C@H]1O[C@@H](N3C=NC4=C3N=CN=C4N)[C@H](O)[C@@H]1O)C1=C(N2)C(=O)NC(=O)N1
Status: approved, chemically balanced.

Enzymes curated in Swiss-Prot (3 proteins, 3 organisms):
- Homo sapiens (Human): LDHD, D-lactate dehydrogenase, mitochondrial (Q86WU2; physiological direction left-to-right; experimental; PMID:30931947)
- Mus musculus (Mouse): Ldhd, D-lactate dehydrogenase, mitochondrial (Q7TNG8; physiological direction left-to-right; experimental; PMID:37863926)
- Danio rerio (Zebrafish) (Brachydanio rerio): ldhd, D-lactate dehydrogenase, mitochondrial (F1QXM5; physiological direction left-to-right; by similarity)

Literature: PMID:37863926

These participants make up RHEA:82499: (2R)-hydroxy-4-methylpentanoate + FAD + H(+) = 4-methyl-2-oxopentanoate + FADH2
Gene Ontology function: GO:0140174 (2R)-2-hydroxycarboxylate dehydrogenase activity
Specific form of: a (2R)-2-hydroxycarboxylate + FAD + H(+) = a 2-oxocarboxylate + FADH2 (RHEA:82511)
